extracellular
Organism: Homo sapiens
Source: DGIdb, locational category of intercellular communication

Members (461):
ABCA1, ABCA7, ABCG1, ACE, ACKR2, ACKR3, ACKR4, ACSL1, ADA, ADAM20, ADAM21, ADAM29, ADAM30, ADAM9, ADGRA3, ADGRE1, ADRB2, ALCAM, AMOT, ANPEP, ANTXR1, ANXA5, AQP4, ASGR1, ASGR2, ASTN1, ATP1B2, ATP6AP2, AZGP1, B2M, B4GALT1, BCAM, BMPR1A, BTN1A1, BTN2A1, BTN2A2, BTN2A3P, BTN3A1, BTN3A2, BTN3A3, BTNL10P, BTNL2, BTNL3, BTNL8, BTNL9, C17orf99, CA4, CALR, CAPN2, CCR1
CCR10, CCR2, CCR3, CCR4, CCR5, CCR6, CCR7, CCR8, CCR9, CCRL2, CD14, CD163, CD163L1, CD19, CD1A, CD1B, CD1C, CD1D, CD1E, CD2, CD200R1, CD200R1L, CD207, CD209, CD22, CD226, CD24, CD244, CD248, CD27, CD274, CD276, CD28, CD302, CD33, CD34, CD36, CD3D, CD3E, CD3G, CD4, CD40, CD40LG, CD47, CD5, CD59, CD69, CD74, CD79A, CD79B
CD80, CD83, CD84, CD86, CD8A, CD9, CDH13, CDH5, CEACAM21, CHADL, CHRNA4, CHRNB2, CLCN3, CLEC10A, CLEC12B, CLEC14A, CLEC17A, CLEC2B, CLEC2D, CLEC4A, CLEC4C, CLEC4D, CLEC4E, CLEC4F, CLEC4G, CLEC4M, CLEC6A, CLPTM1, CNTFR, COLEC10, COLEC11, CR1, CRLF1, CRLF2, CSF2RA, CSF2RB, CSF3R, CTLA4, CTSB, CTSK, CX3CR1, CXCL10, CXCL12, CXCL9, CXCR1, CXCR2, CXCR3, CXCR4, CXCR5, CXCR6
DAG1, DNAI2, EBI3, ECE1, EFNA5, ENG, ENOX1, ENOX2, ENPEP, ENPP3, EPHA5, EPOR, ERMAP, F10, F2, F3, FAS, FASLG, FCER1A, FCER1G, FCER2, FCGR1A, FCGR1BP, FCGR2A, FCGR2B, FCGR2C, FCGR3A, FCGR3B, FCGRT, FCN1, FCN2, FCN3, FCRL2, FCRL3, FCRL4, FCRL5, FCRL6, FCRLA, FCRLB, FGA, FGB, FGF8, FGG, FLOT1, FOLR1, FOLR2, FOLR3, GFRA1, GFRA2, GFRA3
GFRA4, GFRAL, GHR, GLRA1, GP1BA, GP2, GPC4, GPIHBP1, GRIA2, GRIA3, GSR, HEG1, HFE, HHLA2, HLA-A, HLA-B, HLA-C, HLA-DRB1, HLA-E, HLA-F, HLA-G, HLA-H, HYAL2, ICAM1, ICOSLG, IDE, IGSF21, IL11RA, IL12B, IL12RB1, IL12RB2, IL13, IL13RA1, IL13RA2, IL17A, IL1R1, IL1RL1, IL21R, IL23R, IL27RA, IL2RA, IL2RB, IL2RG, IL31RA, IL3RA, IL4R, IL5RA, IL6R, IL6ST, IL7R
IL9R, INSR, ITGA1, ITGA10, ITGA11, ITGA2, ITGA2B, ITGA3, ITGA4, ITGA5, ITGA6, ITGA7, ITGA8, ITGA9, ITGAD, ITGAE, ITGAL, ITGAM, ITGAV, ITGAX, ITGB1, ITGB2, ITGB3, ITGB6, IZUMO1R, KCNJ3, KDR, KIT, KLRC1, KLRC2, KLRC3, KLRC4, KLRD1, KLRK1, LAG3, LAMP1, LDLR, LEPR, LIFR, LILRB1, LRP2, LRRC24, LRRC32, LY6G5B, LY6G5C, LY6G6C, LY6G6D, LY75, LY9, MAP3K5
MBL2, MCAM, MFAP3, MFGE8, MFSD2A, MICA, MICB, MILR1, MOG, MPL, MR1, MS4A1, MS4A2, MUC16, MUC17, NCAM1, NEU3, NHERF1, NRCAM, NT5E, OSMR, P2RX1, P2RX7, P4HB, PDCD1, PDCD1LG2, PDGFRA, PECAM1, PKHD1, PLAU, PLAUR, PLET1, PLG, PRLR, PRND, PRNP, PTPRC, RAET1E, RAET1G, RAET1L, RS1, RSC1A1, RTBDN, RTN4R, RTN4RL2, S1PR1, SCNN1A, SCNN1B, SCNN1G, SCUBE1
SDC1, SELE, SELL, SELP, SEMA7A, SERPINA5, SLAMF1, SLAMF6, SLAMF7, SLAMF9, SLC12A2, SLC12A4, SLC12A6, SLC12A7, SLC13A2, SLC13A3, SLC13A5, SLC16A1, SLC16A10, SLC16A12, SLC16A2, SLC19A1, SLC22A1, SLC22A11, SLC22A2, SLC22A3, SLC22A4, SLC22A5, SLC27A1, SLC27A3, SLC27A4, SLC28A1, SLC28A2, SLC28A3, SLC29A1, SLC29A2, SLC29A4, SLC2A1, SLC2A10, SLC2A4, SLC36A1, SLC3A2, SLC43A1, SLC43A2, SLC47A1, SLC4A3, SLC4A4, SLC4A8, SLC5A1, SLC5A2
SLC5A3, SLC5A5, SLC5A6, SLC6A1, SLC6A11, SLC6A12, SLC6A13, SLC6A14, SLC6A20, SLC6A6, SLC6A9, SLC7A1, SLC7A3, SLC7A5, SLC7A6, SLC7A8, SPA17, SPN, ST14, STAB2, TAS2R16, TCN2, TFR2, TFRC, TGFBR2, TGFBR3, THBD, THBS1, THY1, TLR4, TLR8, TMC1, TMEM123, TMEM219, TNF, TNFRSF11A, TNFRSF13C, TNFRSF14, TNFRSF18, TNFRSF4, TNFRSF9, TRGC1, TRGC2, TRGV1, TRGV2, TRGV3, TRGV4, TRGV5, TRGV8, TRGV9
TRPM8, TRPV1, ULBP1, ULBP2, ULBP3, UMODL1, VCAM1, VTCN1, WNK1, WNK3, XCR1